Organism: Oryza sativa subsp. indica (Rice)

Member: Abscisic acid 8'-hydroxylase 1, gene CYP707A5, UniProt Q09J79, EC 1.14.14.137
  2-cis-(+)-abscisate + reduced [NADPH--hemoprotein reductase] + O2 = (+)-8'-hydroxyabscisate + oxidized [NADPH--hemoprotein reductase] + H2O + H(+) [RHEA:12897]
  Cofactors: heme
  Location: Membrane; Single-pass membrane protein
  Function: Involved in the oxidative degradation of abscisic acid.
Member: Abscisic acid 8'-hydroxylase 2, gene CYP707A6, UniProt Q09J78, EC 1.14.14.137
  2-cis-(+)-abscisate + reduced [NADPH--hemoprotein reductase] + O2 = (+)-8'-hydroxyabscisate + oxidized [NADPH--hemoprotein reductase] + H2O + H(+) [RHEA:12897]
  Cofactors: heme
  Location: Membrane; Single-pass membrane protein
Member: Abscisic acid 8'-hydroxylase 3, gene CYP707A7, UniProt A2Z212, EC 1.14.14.137
  2-cis-(+)-abscisate + reduced [NADPH--hemoprotein reductase] + O2 = (+)-8'-hydroxyabscisate + oxidized [NADPH--hemoprotein reductase] + H2O + H(+) [RHEA:12897]
  Cofactors: heme
  Location: Membrane; Single-pass membrane protein
  Function: Involved in the oxidative degradation of abscisic acid.

Pathway: abscisic acid degradation (plant hormone degradation) in Oryza sativa subsp. indica (Rice).
